Left side:
- L-glutaminyl-[protein]: GENERIC:10207; reactive part L-glutamine residue (CHEBI:30011)
- dopamine [dopaminium(1+)]: CHEBI:59905; formula C8H12NO2, charge 1; SMILES [NH3+]CCc1ccc(O)c(O)c1
Right side:
- 5-dopaminyl-L-glutamyl-[protein]: GENERIC:17053; reactive part N-[2-(3,4-dihydroxyphenyl)ethyl]-L-glutamine residue (CHEBI:167175)
- NH4(+) [ammonium]: CHEBI:28938; formula H4N, charge 1; SMILES [NH4+]
Reaction SMILES (left to right): *N[C@@H](CCC(N)=O)C(*)=O.[NH3+]CCC1=CC=C(O)C(O)=C1>>*N[C@@H](CCC(=O)NCCC1=CC(O)=C(O)C=C1)C(*)=O.[H][N+]([H])([H])[H]
Status: approved, chemically balanced.

Enzymes curated in Swiss-Prot (7 proteins, 7 organisms):
- Cavia cutleri (Guinea pig): TGM2, Protein-glutamine gamma-glutamyltransferase 2 (P08587; physiological direction left-to-right; experimental; PMID:22858378)
- Homo sapiens (Human): TGM2, Protein-glutamine gamma-glutamyltransferase 2 (P21980; physiological direction left-to-right; experimental; PMID:32273471)
- Bos taurus (Bovine): TGM2, Protein-glutamine gamma-glutamyltransferase 2 (P51176; physiological direction left-to-right; by similarity)
- Gallus gallus (Chicken): TGM2, Protein-glutamine gamma-glutamyltransferase 2 (Q01841; physiological direction left-to-right; by similarity)
- Mus musculus (Mouse): Tgm2, Protein-glutamine gamma-glutamyltransferase 2 (P21981; physiological direction left-to-right; by similarity)
- Pagrus major (Red seabream) (Chrysophrys major): tgm2, Protein-glutamine gamma-glutamyltransferase 2 (P52181; physiological direction left-to-right; by similarity)
- Rattus norvegicus (Rat): Tgm2, Protein-glutamine gamma-glutamyltransferase 2 (Q9WVJ6; physiological direction left-to-right; by similarity)

Literature: PMID:32273471, PMID:22858378

These participants make up RHEA:66556: L-glutaminyl-[protein] + dopamine = 5-dopaminyl-L-glutamyl-[protein] + NH4(+)
Gene Ontology function: GO:0120296 peptide dopaminyltransferase activity
